Regulator: EIF2S2
Type: protein
Organism: Homo sapiens
Identifier: P20042
Protein name: Eukaryotic translation initiation factor 2 subunit 2

Targets:
- EIF2S2 is a component of Ternary_GTP_eIF2_tRNA_complex (complex). PMID 32955564
- EIF2S2 up-regulates the quantity of EGLN1 by translation regulation. PMID 29530922